EC 2.4.1.207: xyloglucan:xyloglucosyl transferase (BRENDA) (part 4 of 15)
Reaction: breaks a beta-(1->4) bond in the backbone of a xyloglucan and transfers the xyloglucanyl segment on to O-4 of the non-reducing terminal glucose residue of an acceptor, which can be a xyloglucan or an oligosaccharide of xyloglucan

Substrates and products (continued):
- [Xyl(alpha1-6)]Glc(beta1-4)[Xyl(alpha1-6)]Glc(beta1-4)[Xyl(alpha1-6)]Glc(beta1-4)Glc(beta1-4)Glc(beta1-4)Glc + [Xyl(alpha1-6)]Glc(beta1-4)[Xyl(alpha1-6)]Glc(beta1-4)[Xyl(alpha1-6)]Glc(beta1-4)Glc-8-aminonaphthalene-1,3,6-trisulfonic acid -> Glc(beta1-4)Glc + [Xyl(alpha1-6)]Glc(beta1-4)[Xyl(alpha1-6)]Glc(beta1-4)[Xyl(alpha1-6)]Glc(beta1-4)Glc-8-aminonaphthalene-1,3,6-trisulfonic acid; Populus tremula x Populus tremuloides [Piens 2008]
- [Xyl(alpha1-6)]Glc(beta1-4)[Xyl(alpha1-6)]Glc(beta1-4)[Xyl(alpha1-6)]Glc(beta1-4)Glc(beta1-4)Glc(beta1-4)Glc(beta1-4)Glc(beta1-4)Glc + [Xyl(alpha1-6)]Glc(beta1-4)[Xyl(alpha1-6)]Glc(beta1-4)[Xyl(alpha1-6)]Glc(beta1-4)Glc-8-aminonaphthalene-1,3,6-trisulfonic acid -> Glc(beta1-4)Glc(beta1-4)Glc(beta1-4)Glc + [Xyl(alpha1-6)]Glc(beta1-4)[Xyl(alpha1-6)]Glc(beta1-4)[Xyl(alpha1-6)]Glc(beta1-4)Glc(beta1-4)[Xyl(alpha1-6)]Glc(beta1-4)[Xyl(alpha1-6)]Glc(beta1-4)[Xyl(alpha1-6)]Glc(beta1-4)Glc-8-aminonaphthalene-1,3,6-trisulfonic acid; Populus tremula x Populus tremuloides [Saura-Valls 2008]
- [Xyl(alpha1-6)]Glc(beta1-4)[Xyl(alpha1-6)]Glc(beta1-4)Glc(beta1-4)[Xyl(alpha1-6)]Glc(beta1-4)[Xyl(alpha1-6)]Glc(beta1-4)[Xyl(alpha1-6)]Glc(beta1-4)Glc + [Xyl(alpha1-6)]Glc(beta1-4)[Xyl(alpha1-6)]Glc(beta1-4)[Xyl(alpha1-6)]Glc(beta1-4)Glc-8-aminonaphthalene-1,3,6-trisulfonic acid -> [Xyl(alpha1-6)]Glc(beta1-4)[Xyl(alpha1-6)]Glc(beta1-4)[Xyl(alpha1-6)]Glc(beta1-4)Glc + [Xyl(alpha1-6)]Glc(beta1-4)[Xyl(alpha1-6)]Glc(beta1-4)Glc(beta1-4)[Xyl(alpha1-6)]Glc(beta1-4)[Xyl(alpha1-6)]Glc(beta1-4)[Xyl(alpha1-6)]Glc(beta1-4)Glc-8-aminonaphthalene-1,3,6-trisulfonic acid; Populus tremula x Populus tremuloides [Saura-Valls 2008]
- [Xyl(alpha1-6)]Glc(beta1-4)[Xyl(alpha1-6)]Glc(beta1-4)Glc(beta1-4)[Xyl(alpha1-6)]Glc(beta1-4)[Xyl(alpha1-6)]Glc(beta1-4)[Xyl(alpha1-6)]Glc(beta1-4)Glc + [Xyl(alpha1-6)]Glc(beta1-4)[Xyl(alpha1-6)]Glc(beta1-4)[Xyl(alpha1-6)]Glc(beta1-4)Glc-8-aminonaphthalene-1,3,6-trisulfonic acid -> Xyl(alpha1-6)Glc + [Xyl(alpha1-6)]Glc(beta1-4)[Xyl(alpha1-6)]Glc(beta1-4)Glc(beta1-4)[Xyl(alpha1-6)]Glc(beta1-4)[Xyl(alpha1-6)]Glc(beta1-4)Glc(beta1-4)[Xyl(alpha1-6)]Glc(beta1-4)[Xyl(alpha1-6)]Glc(beta1-4)[Xyl(alpha1-6)]Glc(beta1-4)Glc-8-aminonaphthalene-1,3,6-trisulfonic acid; Populus tremula x Populus tremuloides [Saura-Valls 2008]
- [Xyl(alpha1-6)]Glc(beta1-4)Glc(beta1-4)[Xyl(alpha1-6)]Glc(beta1-4)[Xyl(alpha1-6)]Glc(beta1-4)[Xyl(alpha1-6)]Glc(beta1-4)Glc + [Xyl(alpha1-6)]Glc(beta1-4)[Xyl(alpha1-6)]Glc(beta1-4)[Xyl(alpha1-6)]Glc(beta1-4)Glc-8-aminonaphthalene-1,3,6-trisulfonic acid -> [Xyl(alpha1-6)]Glc(beta1-4)[Xyl(alpha1-6)]Glc(beta1-4)[Xyl(alpha1-6)]Glc(beta1-4)Glc + [Xyl(alpha1-6)]Glc(beta1-4)Glc(beta1-4)[Xyl(alpha1-6)]Glc(beta1-4)[Xyl(alpha1-6)]Glc(beta1-4)[Xyl(alpha1-6)]Glc(beta1-4)Glc-8-aminonaphthalene-1,3,6-trisulfonic acid; Populus tremula x Populus tremuloides [Saura-Valls 2008]
- [Xyl(alpha1-6)]Glc(beta1-4)Glc(beta1-4)[Xyl(alpha1-6)]Glc(beta1-4)Glc(beta1-4)[Xyl(alpha1-6)]Glc(beta1-4)[Xyl(alpha1-6)]Glc(beta1-4)[Xyl(alpha1-6)]Glc(beta1-4)Glc + [Xyl(alpha1-6)]Glc(beta1-4)[Xyl(alpha1-6)]Glc(beta1-4)[Xyl(alpha1-6)]Glc(beta1-4)Glc-8-aminonaphthalene-1,3,6-trisulfonic acid -> [Xyl(alpha1-6)]Glc(beta1-4)[Xyl(alpha1-6)]Glc(beta1-4)[Xyl(alpha1-6)]Glc(beta1-4)Glc + [Xyl(alpha1-6)]Glc(beta1-4)Glc(beta1-4)[Xyl(alpha1-6)]Glc(beta1-4)Glc(beta1-4)[Xyl(alpha1-6)]Glc(beta1-4)[Xyl(alpha1-6)]Glc(beta1-4)[Xyl(alpha1-6)]Glc(beta1-4)Glc-8-aminonaphthalene-1,3,6-trisulfonic acid; Populus tremula x Populus tremuloides [Saura-Valls 2008]
- [Xyl(alpha1-6)]Glc(beta1-4)Glc(beta1-4)Glc(beta1-4)[Xyl(alpha1-6)]Glc(beta1-4)[Xyl(alpha1-6)]Glc(beta1-4)[Xyl(alpha1-6)]Glc(beta1-4)Glc + [Xyl(alpha1-6)]Glc(beta1-4)[Xyl(alpha1-6)]Glc(beta1-4)[Xyl(alpha1-6)]Glc(beta1-4)Glc-8-aminonaphthalene-1,3,6-trisulfonic acid -> [Xyl(alpha1-6)]Glc(beta1-4)[Xyl(alpha1-6)]Glc(beta1-4)[Xyl(alpha1-6)]Glc(beta1-4)Glc + [Xyl(alpha1-6)]Glc(beta1-4)Glc(beta1-4)Glc(beta1-4)[Xyl(alpha1-6)]Glc(beta1-4)[Xyl(alpha1-6)]Glc(beta1-4)[Xyl(alpha1-6)]Glc(beta1-4)Glc-8-aminonaphthalene-1,3,6-trisulfonic acid; Populus tremula x Populus tremuloides [Saura-Valls 2008]
- [Xyl(alpha1-6)]Glc(beta1-4)Glc(beta1-4)Glc(beta1-4)[Xyl(alpha1-6)]Glc(beta1-4)[Xyl(alpha1-6)]Glc(beta1-4)[Xyl(alpha1-6)]Glc(beta1-4)Glc + [Xyl(alpha1-6)]Glc(beta1-4)[Xyl(alpha1-6)]Glc(beta1-4)[Xyl(alpha1-6)]Glc(beta1-4)Glc-8-aminonaphthalene-1,3,6-trisulfonic acid -> [Xyl(alpha1-6)]Glc(beta1-4)Glc(beta1-4)[Xyl(alpha1-6)]Glc(beta1-4)[Xyl(alpha1-6)]Glc(beta1-4)[Xyl(alpha1-6)]Glc(beta1-4)Glc + Glc(beta1-4)[Xyl(alpha1-6)]Glc(beta1-4)[Xyl(alpha1-6)]Glc(beta1-4)[Xyl(alpha1-6)]Glc(beta1-4)Glc-8-aminonaphthalene-1,3,6-trisulfonic acid; Populus tremula x Populus tremuloides [Saura-Valls 2008]
- [Xyl(alpha1-6)]Glc(beta1-4)Glc(beta1-4)Glc(beta1-4)[Xyl(alpha1-6)]Glc(beta1-4)[Xyl(alpha1-6)]Glc(beta1-4)[Xyl(alpha1-6)]Glc(beta1-4)Glc + [Xyl(alpha1-6)]Glc(beta1-4)[Xyl(alpha1-6)]Glc(beta1-4)[Xyl(alpha1-6)]Glc(beta1-4)Glc-8-aminonaphthalene-1,3,6-trisulfonic acid -> Glc(beta1-4)[Xyl(alpha1-6)]Glc(beta1-4)[Xyl(alpha1-6)]Glc(beta1-4)[Xyl(alpha1-6)]Glc(beta1-4)Glc + [Xyl(alpha1-6)]Glc(beta1-4)Glc(beta1-4)[Xyl(alpha1-6)]Glc(beta1-4)[Xyl(alpha1-6)]Glc(beta1-4)[Xyl(alpha1-6)]Glc(beta1-4)Glc-8-aminonaphthalene-1,3,6-trisulfonic acid; Populus tremula x Populus tremuloides [Saura-Valls 2008]
- donor barley (1,3,1,4)-beta-D-glucan + acceptor cellooligosaccharide -> ? (0.1% relative activity compared to the reaction with donor tamarind xyloglucan and acceptor xyloglucan oligosaccharide); Hordeum vulgare [Hrmova 2007]
- donor barley (1,3,1,4)-beta-D-glucan + acceptor xyloglucan oligosaccharide -> ? (0.2% relative activity compared to the reaction with donor tamarind xyloglucan and acceptor xyloglucan oligosaccharide); Hordeum vulgare [Hrmova 2007]
- donor carboxymethylcellulose + acceptor xyloglucan oligosaccharide -> ? (0.4% relative activity compared to the reaction with donor tamarind xyloglucan and acceptor xyloglucan oligosaccharide); Hordeum vulgare [Hrmova 2007]
- donor Glc8-based xyloglucan oligosaccharide + acceptor sulforhodamine-labelled xyloglucan oligosaccharide -> ?; Hordeum vulgare [Hrmova 2009]
- donor hydroxyethyl cellulose + acceptor xyloglucan -> ?; Tropaeolum majus [Mohand 2006]
- donor hydroxyethylcellulose + acceptor cellooligosaccharide -> ? (0.2% relative activity compared to the reaction with donor tamarind xyloglucan and acceptor xyloglucan oligosaccharide); Hordeum vulgare [Hrmova 2007]
- donor hydroxyethylcellulose + acceptor xyloglucan oligosaccharide -> ? (44.2% relative activity compared to the reaction with donor tamarind xyloglucan and acceptor xyloglucan oligosaccharide); Hordeum vulgare [Hrmova 2007]
- donor locust bean gum + acceptor xyloglucan oligosaccharide -> ? (0.1% relative activity compared to the reaction with donor tamarind xyloglucan and acceptor xyloglucan oligosaccharide); Hordeum vulgare [Hrmova 2007]
- donor sodium carboxymethyl cellulose + acceptor xyloglucan -> ?; Tropaeolum majus [Mohand 2006]
- donor sulfuric acid-swollen cellulose + acceptor xyloglucan oligosaccharide -> ? (5% relative activity compared to the reaction with donor tamarind xyloglucan and acceptor xyloglucan oligosaccharide); Hordeum vulgare [Hrmova 2007]
- donor tamarind xyloglucan + acceptor cellooligosaccharide -> ? (0.1% relative activity compared to the reaction with donor tamarind xyloglucan and acceptor xyloglucan oligosaccharide); Hordeum vulgare [Hrmova 2007]
- donor tamarind xyloglucan + acceptor xyloglucan -> ? (isozymes XTH14 and XTH26 show very high preference for xyloglucan as donor substrate, yet do not work exclusively on xyloglucan, there is a clear preference for the octasaccharide XXLGol, whereas XLLGol is the second best (tested) substrate for isozyme XTH14, it seems a rather poor substrate for isozyme XTH26, which prefers XXFGol); Arabidopsis thaliana [Maris 2009]
- donor tamarind xyloglucan + acceptor xyloglucan oligosaccharide -> ?; Hordeum vulgare [Hrmova 2007]
- donor xyloglucan + [Xylp(alpha1,6)]-Glcp(beta1,4)-[Galp(beta1,2)-Xylp(alpha1,6)]-Glcp(beta1,4)-[Galp(beta1,2)-Xylp(alpha1,6)]-Glcp(beta1,4)-Glcp -> ?; Hordeum vulgare [Vaaje-Kolstad 2010a]
- donor xyloglucan + [Xylp(alpha1,6)]-Glcp(beta1,4)-[Xylp(alpha1,6)]-Glcp(beta1,4)-[Galp(beta1,2)-Xylp(alpha1,6)]-Glcp(beta1,4)-Glcp -> ?; Hordeum vulgare [Vaaje-Kolstad 2010a]
- donor xyloglucan + [Xylp(alpha1,6)]-Glcp(beta1,4)-[Xylp(alpha1,6)]-Glcp(beta1,4)-[Xylp(alpha1,6)]-Glcp(beta1,4)-Glcp -> ?; Hordeum vulgare [Vaaje-Kolstad 2010a]
- donor xyloglucan + acceptor beta-(1,4)-xylooligosaccharide -> ? (the transglycosylating activity is 0.31% of that determined with xyloglucan oligosaccharide as acceptor); Tropaeolum majus [Stratilova 2010]
- donor xyloglucan + acceptor beta-(1,6)-D-gluco-oligosaccharide -> ? (the transglycosylating activity is 0.69% of that determined with xyloglucan oligosaccharide as acceptor); Tropaeolum majus [Stratilova 2010]
- donor xyloglucan + acceptor cellooligosaccharide -> ?; Tropaeolum majus [Mohand 2006]
- donor xyloglucan + acceptor cellooligosaccharide -> ? (the transglycosylating activity is 4.6% of that determined with xyloglucan oligosaccharide as acceptor); Tropaeolum majus [Stratilova 2010]
- donor xyloglucan + acceptor laminarioligosaccharide -> ?; Tropaeolum majus [Mohand 2006]
- donor xyloglucan + acceptor laminarioligosaccharide -> ? (the transglycosylating activity is 0.23% of that determined with xyloglucan oligosaccharide as acceptor); Tropaeolum majus [Stratilova 2010]
- donor xyloglucan + acceptor mixed-linkage beta-(1,3 1,4)-gluco-oligosaccharide -> ? (the transglycosylating activity is 2.06% of that determined with xyloglucan oligosaccharide as acceptor); Tropaeolum majus [Stratilova 2010]
- donor xyloglucan + acceptor pustulooligosaccharide -> ?; Tropaeolum majus [Stratilova 2010]
- donor xyloglucan + acceptor xyloglucan -> ?; Zea mays, Solanum lycopersicum, Acer pseudoplatanus, Taraxacum officinale, Lupinus polyphyllus, Marchantia polymorpha, Mnium hornum, Allium schoenoprasum, Holcus lanatus, Bromus erectus, Anthriscus sylvestris, Arabidopsis thaliana, Nicotiana tabacum, Spinacia oleracea, Sagittaria pygmaea, Populus tremula x Populus tremuloides, Tropaeolum majus, Betula pendula, Oryza sativa, Cicer arietinum, Apium graveolens, Gossypium arboreum, Gossypium hirsutum, Gossypium raimondii [Fry 1992, Catala 1997, Antosiesicz 1997, Yokoyama 2001, Rose 2002, Saladie 2006, Ookawara 2005, Bollok 2005, Saura-Valls 2006, Gustavsson 2005, Mohand 2006, Toikkanen 2007, Cui 2005, Jimenez 2006, Baumann 2007, Divol 2007, Vissenberg 2005, Nishikubo 2007, Michailidis 2009, Mark 2008, Schroeder 2009, Stratilova 2010]
- donor xyloglucan + acceptor xyloglucan -> ? (2 distinct XETs with different substrate prefences, XET from epicotyl, XET1, uses nonfucosylated seed amyloid xyloglucan or fucosylated stem xyloglucan as substrate with equal facility, XET from cotyledon, NXG1, has a significantly higher activity against nonfucosylated xyloglucan); Tropaeolum majus [Rose 1996]
- donor xyloglucan + acceptor xyloglucan -> ? (2 isoenzymes: sXET from seeds acts on xyloglucan molecules stochastically along the length of their polyglucose main chain and prefers low-MW xyloglucan-derived oligosaccharides as acceptors, eXET from epicotyls attacks the substrate predominantly near the reducing end and shows no preference for a size of xyloglucan oligosaccharide acceptors); Tropaeolum majus [Sulova 2003a]
- donor xyloglucan + acceptor xyloglucan -> ? (NtXET-1 has a prefence for smaller xyloglucan molecules as acceptors); Nicotiana tabacum [Herbers 2001]
- donor xyloglucan + acceptor xyloglucan -> ? (TCH4 protein specifically transglycosylates only xyloglucan, cleavage of both fucosylated and nonfucosylated xyloglucans as donor substrates, but fucosyl content of the substrates lowers reaction rate, preferred acceptor substrate is the nonreducing terminus of high-MW xyloglucan, xyloglucan derived oligosaccharides are also utilized); Arabidopsis thaliana [Purugganan 1997]
- donor xyloglucan + acceptor xyloglucan -> ? (XET forms a stable donor xyloglucan-XET complex); Vigna radiata var. radiata, Brassica oleracea [Steele 1999]
- donor xyloglucan + acceptor xyloglucan -> ? (XET is present in cell walls in form of a competent glycosyl-enzyme complex which decomposes by transglycosylation of its glycan moiety to added xyloglucan-oligosaccharide acceptors); Pisum sativum, Tropaeolum majus [Sulova 2001]
- donor xyloglucan + acceptor xyloglucan -> ? (acceptor and donor substrate specificities of the isoenzymes TCH4, Meri-5, EXGT and XTR9); Arabidopsis thaliana [Campbell 1999]
- donor xyloglucan + acceptor xyloglucan -> ? (acceptor specificity); Pisum sativum, Vigna radiata var. radiata, Brassica oleracea [Fry 1992, Steele 2000]
- donor xyloglucan + acceptor xyloglucan -> ? (acceptor: fucosylated xyloglucan nonasaccharide); Tropaeolum majus [Sulova 1995]
- donor xyloglucan + acceptor xyloglucan -> ? (acceptors: XXXG-ol, a reduced xyloglucan heptasaccharide, its dimer XXXGXXXG-ol, and other xyloglucan oligosaccharides, reaction probably involves an enzyme-donor-acceptor complex, in which the enzyme has two binding sites separately for donor and acceptor, mechanism); Populus alba [Takeda 1996]
- donor xyloglucan + acceptor xyloglucan -> ? (acceptors: high MW xyloglucan, xyloglucan-derived oligosaccharides with at least two alpha-D-xylose residues, reducing group is not required for acceptor activity); Phaseolus vulgaris, Pisum sativum [Lorences 1993]
- donor xyloglucan + acceptor xyloglucan -> ? (acceptors: polymer xyloglucan or its derived oligosaccharides); Vigna radiata var. radiata, Arabidopsis sp., Brassica oleracea, Sinapis sp., Apium sp., Tropaeolum majus, Pisum sativum, Solanum lycopersicum, Phaseolus vulgaris, Lens culinaris, Tamarindus indica, Populus alba, Arabidopsis thaliana, Vigna angularis [Fry 1997, Fanutti 1993, Potter 1993, Arrowsmith 1995, Sulova 1995, Fanutti 1996, Takeda 1996, Steele 2000, Baran 2000, Sulova 2001, Steele 1999, Steele 2001, Rose 2002]
- donor xyloglucan + acceptor xyloglucan -> ? (acceptors: sulforhodamine-labeled xyloglucan-oligosaccharides); Populus tremula x Populus tremuloides [Bourquin 2002]
- donor xyloglucan + acceptor xyloglucan -> ? (acceptors: xyloglucan oligosaccharide-SR mixture); Convallaria majalis, Pinus radiata, Zea mays, Nicotiana tabacum, Arabidopsis thaliana, Picea abies, Helianthus annuus, Selaginella sp., Lemna minor, Linum usitatissimum, Ipomoea purpurea, Typha latifolia, Musa x paradisiaca, Pteris cretica, Taxus baccata, Callistephus chinensis, Adiantum capillus-veneri, Leptochilus pteropus, Azolla sp., Pinus parviflora, Cedrus atlantica, Chamaecyparis thyoides, Chamaecyparis sp., Pothomorphe petalta, Peperomia rotundifolia, Cistanthe grandiflora, Euphorbia helioscopia, Cochlearia officinalis, Blumenbachia hieronymi, Elsholtzia ciliata, Chaenorhinum minus, Centaurea benedicta, Trigonella caerulea, Tragopodon pratensis, Lactuca perennis, Scabiosa atropurpurea, Anthurium upalaense, Anthurium willdenowii, Crocus vernus, Iris pseudacorus, Dracaena draco, Aloe sp., Asphodelus fistulosus, Chamaedorea elegans, Triticum dicoccum, Briza maxima, Cenchrus ciliaris, Festuca myuros, Beckmannia syzigachne, Juncus effusus, Luzula luzuloides, Typha angustifolia, Cyperus prolifer, Carex flacca, Tradescantia zebrina, Commelina nilagirica, Pitcairnia imbricata, Canna indica, Pinus parviflora Glauca, Ipomoea purpurea Bojer, Trigonella caerulea Ser., Beckmannia syzigachne Fernald, Nicotiana tabacum SR-1, Cedrus atlantica Carr., Crocus vernus Hill [Vissenberg 2003]
- donor xyloglucan + acceptor xyloglucan -> ? (acceptors: xyloglucan-derived nonasaccharide Glc4Xyl3GalFuc and certain other xyloglucan oligosaccharides, non-reducing terminal Xyl-Glc group is essential); Pisum sativum [Fry 1992]
- donor xyloglucan + acceptor xyloglucan -> ? (donor is apple xyloglycan, acceptor is XXXGol); Solanum lycopersicum [Miedes 2009]
- donor xyloglucan + acceptor xyloglucan -> ? (donor specificity); Pisum sativum, Arabidopsis thaliana [Fry 1992, Purugganan 1997]
- donor xyloglucan + acceptor xyloglucan -> ? (donor xyloglucan cleavage sites of XTHs from stems and epicotyls); Vigna angularis [Rose 2002]
- donor xyloglucan + acceptor xyloglucan -> ? (donor: Glc8-based XXXGXXXG); Tropaeolum majus [Rose 2002]
- donor xyloglucan + acceptor xyloglucan -> ? (donor: pine or tobacco xyloglucan); Nicotiana tabacum [Herbers 2001]
- donor xyloglucan + acceptor xyloglucan -> ? (donors: TCH4 protein is more active against tamarind xyloglucan than nasturtium xyloglucan as donor, pea stem xyloglucan, acceptors: XLLG-ol, XXFG-ol); Arabidopsis thaliana [Purugganan 1997]
- donor xyloglucan + acceptor xyloglucan -> ? (enzyme chooses its donor substrate independently of size and attacks it, once only, at a randomly selected cleavage site); Vigna radiata var. radiata, Arabidopsis thaliana, Lens culinaris, Brassica oleracea, Tropaeolum majus [Steele 2001]
- donor xyloglucan + acceptor xyloglucan -> ? (enzyme cleaves and religates xyloglucan polymers); Populus tremula [Johansson 2003]
- donor xyloglucan + acceptor xyloglucan -> ? (enzyme transfers a large segment of a xyloglucan molecule to another one generating chimeric polymers); Pisum sativum, Phaseolus vulgaris [Fry 1992, Lorences 1993]
- donor xyloglucan + acceptor xyloglucan -> ? (galactosyl or fucosyl side chains are not required for acceptor activity); Phaseolus vulgaris, Pisum sativum [Lorences 1993]
- donor xyloglucan + acceptor xyloglucan -> ? (highly specific for xyloglucan as the glycosyl donor); Pisum sativum, Populus alba [Fry 1992, Takeda 1996]
- donor xyloglucan + acceptor xyloglucan -> ? (investigation of substrate subsite recognition requirements, xylose substitution at Glc +2 and -3 of the NXET cleavage site at the backbone of the xyloglucan substrate is a requirement, Gal substitution of a Xyl at +1 prevents, and at -2 modifies, chain-cleavage); Tropaeolum majus [Fanutti 1996]
- donor xyloglucan + acceptor xyloglucan -> ? (isoenzyme XTR9 has a clear preference for non-fucosylated xyloglucan polymers as donor, but not isoenzymes TCH4, Meri-5 and EXGT); Arabidopsis thaliana [Campbell 1999]
- donor xyloglucan + acceptor xyloglucan -> ? (kiwifruit xyloglucan donor, acceptor: XXXG-ol, a reduced heptasaccharide derived from kiwifruit xyloglucan); Actinidia deliciosa [Schröder 1998]
- donor xyloglucan + acceptor xyloglucan -> ? (minimum acceptor structure is Xyl2Glc3); Pisum sativum, Phaseolus vulgaris [Fry 1992, Lorences 1993]
- donor xyloglucan + acceptor xyloglucan -> ? (preference for solanaceous xyloglucan without Fuc over xyloglucan from other sources as donor); Solanum lycopersicum [Rose 2002]
- donor xyloglucan + acceptor xyloglucan -> ? (pronounced preference for xyloglucan oligosaccharides with backbones of 4 over 3 over 2 Glc residues as acceptors); Vigna radiata var. radiata, Brassica oleracea [Steele 2000]
- donor xyloglucan + acceptor xyloglucan -> ? (specific for xyloglucan); Tropaeolum majus, Arabidopsis thaliana [de Silva 1993, Fanutti 1993, Purugganan 1997]
- donor xyloglucan + acceptor xyloglucan -> ? (tamarind seed xyloglucan as donor substrate, oligosaccharidyl-alditol as acceptor); Pisum sativum [Potter 1993]
- donor xyloglucan + acceptor xyloglucan -> ? (xyloglucan from Rosa cultures); Pisum sativum [Fry 1992]
- donor xyloglucan + acceptor xyloglucan -> ? (xyloglucan from Tamarindus indica); Tropaeolum majus, Arabidopsis thaliana, Pisum sativum, Phaseolus vulgaris, Lens culinaris, Tamarindus indica, Vigna radiata var. radiata, Brassica oleracea [Fanutti 1993, Purugganan 1997, Potter 1993, Sulova 1995, Fanutti 1996, Steele 2000, Steele 1999, Steele 2001]
- donor xyloglucan + acceptor xyloglucan -> ? (xyloglucan from Tropaeolum majus seed); Pisum sativum, Phaseolus vulgaris, Arabidopsis sp., Arabidopsis thaliana, Tropaeolum majus [Fry 1992, Lorences 1993, Fry 1997, Purugganan 1997, Fanutti 1996]
- donor xyloglucan + acceptor xyloglucan -> ? (xyloglucan from pea); Populus alba [Takeda 1996]
- donor xyloglucan + acceptor xyloglucan acceptor specificity; products: (not stated); Vigna angularis [Nishitani 1992]
- donor xyloglucan + acceptor xyloglucan donor specificity; products: (not stated); Vigna angularis [Nishitani 1992]
- donor xyloglucan + acceptor xyloglucan enzyme requires a basic xyloglucan structure, i.e. a beta-1,4-glucosyl backbone with xylosyl side chains, for both acceptor and donor activity, higher activity when xyloglucans with higher MW are used as donor substrates, xyloglucans smaller than 10 kDa are no donor substrates, pyridylamino heptasaccharide, xyloglucan oligomers or polymers are good acceptors; products: (not stated); Vigna angularis [Nishitani 1992]
- donor xyloglucan + acceptor xyloglucan enzyme transfers a large segment of a xyloglucan molecule to another one generating chimeric polymers; products: (not stated); Vigna angularis [Nishitani 1992]
- donor xyloglucan + acceptor xyloglucan galactosyl or fucosyl side chains are not required for acceptor activity; products: (not stated); Vigna angularis [Nishitani 1992]
- donor xyloglucan + acceptor xyloglucan highly specific for xyloglucan as the glycosyl donor; products: (not stated); Vigna angularis [Nishitani 1992]
- donor xyloglucan + acceptor xyloglucan xyloglucan from ; products: (not stated); Vigna angularis [Nishitani 1992]
- donor xyloglucan + acceptor xyloglucan xyloglucan from Tamarindus indica; products: (not stated); Vigna angularis [Nishitani 1992]
- donor xyloglucan + acceptor xyloglucan xyloglucan from Tropaeolum majus seed; products: (not stated); Vigna angularis [Nishitani 1992]
- donor xyloglucan + acceptor xyloglucan-derived oligosaccharide -> ?; Tropaeolum majus [Mohand 2006]
- donor xyloglucan + Xyl(1-6)Glc(1-4)(Gal-Xyl(1-6))Glc(1-4)(Gal-Xyl(1-6))Glc(1-4)Glc-ol-sulphorhodamine conjugate -> ? (XLLGol-SR); Vigna radiata var. radiata, Arabidopsis sp., Brassica oleracea, Sinapis sp., Apium sp. [Fry 1997]
- donor xyloglucan + Xyl(1-6)Glc(1-4)(Xyl(1-6))Glc(1-4)(Fuc-Gal-Xyl(1-6))Glc(1-4)Glc -> ?; Arabidopsis thaliana [Purugganan 1997, Rose 2002]
- donor xyloglucan + Xyl(1-6)Glc(1-4)(Xyl(1-6))Glc(1-4)(Fuc-Gal-Xyl(1-6))Glc(1-4)Glc -> ? (XXFG); Spinacia oleracea, Pisum sativum [Rose 2002]
- donor xyloglucan + Xyl(1-6)Glc(1-4)(Xyl(1-6))Glc(1-4)(Fuc-Gal-Xyl(1-6))Glc(1-4)Glc -> ? (acceptor: xyloglucan-derived nonasaccharide XG9, Glc4Xyl3GalFuc, highly specific for xyloglucan as the glycosyl donor, xyloglucan from Tropaeolum seed is somewhat better than from Rosa cultures, enzyme transfers part of a large xyloglucan molecule to the nonasaccharide forming a polymer with a beta-1,4-linkage to the product and the acceptor group of the nonasaccharide is O-4 of the Glc residue furthest from the reducing terminus); Pisum sativum [Fry 1992]
- donor xyloglucan + Xyl(1-6)Glc(1-4)(Xyl(1-6))Glc(1-4)(Fuc-Gal-Xyl(1-6))Glc(1-4)Glc -> ? (preference of XLLG over XXXG over XXFG over XXG); Pisum sativum [Rose 2002]
- donor xyloglucan + Xyl(1-6)Glc(1-4)(Xyl(1-6))Glc(1-4)(Fuc-Gal-Xyl(1-6))Glc(1-4)Glc-ol -> ? (TCH4 protein, 50% as effective as XLLG-ol); Arabidopsis thaliana [Purugganan 1997]
- donor xyloglucan + Xyl(1-6)Glc(1-4)(Xyl(1-6))Glc(1-4)(Fuc-Gal-Xyl(1-6))Glc(1-4)Glc-ol -> ? (TCH4, Meri-5, EXGT and XTR9 show a marked preference for XLLG-ol over XXFG-ol or XXXG-ol as acceptor oligosaccharide, TCH4, Meri-5 and EXGT: 25-30% as effective as XLLG-ol, less effective than XXXG-ol, XTR9: more effective than XXXG-ol, donor: tamarind or pea xyloglucan polymer); Arabidopsis thaliana [Campbell 1999]
- donor xyloglucan + Xyl(1-6)Glc(1-4)(Xyl(1-6))Glc(1-4)(Fuc-Gal-Xyl(1-6))Glc(1-4)Glc-ol -> ? (XXFG-ol); Arabidopsis thaliana [Purugganan 1997, Campbell 1999]
- donor xyloglucan + Xyl(1-6)Glc(1-4)(Xyl(1-6))Glc(1-4)Glc -> ?; Phaseolus vulgaris, Pisum sativum, Tropaeolum majus [Sulova 1995, Rose 2002]
- donor xyloglucan + Xyl(1-6)Glc(1-4)(Xyl(1-6))Glc(1-4)Glc -> ? (Glc3Xyl2); Tropaeolum majus [Sulova 1995]
- donor xyloglucan + Xyl(1-6)Glc(1-4)(Xyl(1-6))Glc(1-4)Glc -> ? (XXG, preference of XLLG over XXXG over XXFG over XXG); Pisum sativum [Rose 2002]
- donor xyloglucan + Xyl(1-6)Glc(1-4)(Xyl(1-6))Glc(1-4)Glc -> ? (Xyl2Glc3 is less effective than heptasaccharide XG7: Xyl3Glc4, minimal structure required for acceptor activity); Phaseolus vulgaris, Pisum sativum [Lorences 1993]
- donor xyloglucan + Xyl(1-6)Glc(1-4)(Xyl(1-6))Glc(1-4)Glc-ol -> ? (pentamer XXG-ol, all isoenzymes have low but significant activity, tamarind xyloglucan as donor); Vigna radiata var. radiata, Brassica oleracea [Steele 2000]
- donor xyloglucan + Xyl(1-6)Glc(1-4)Glc -> ? (trimer XG-ol, only isomer M55a shows a slight activity, tamarind xyloglucan as donor); Vigna radiata var. radiata [Steele 2000]

References:
[Fry 1992] Fry, S.C.; Smith, R.C.; Renwick, K.F.; Martin, D.J.; Hodge, S.K.; Matthews, K.J. Xyloglucan endotransglycosylase, a new wall-loosening enzyme activity from plants (1992), Biochem. J., 282, 821-828.
[Nishitani 1992] Nishitani, K.; Tominaga, R. Endo-xyloglucan transferase, a novel class of glycosyltransferase that catalyzes transfer of a segment of xyloglucan molecule to another xyloglucan molecule (1992), J. Biol. Chem., 267, 21058-21064.
[Lorences 1993] Lorences, E.P.; Fry, S.C. Xyloglucan oligosaccharides with at least two alpha-D-xylose residues act as acceptor substrates for xyloglucan endotransglycosylase and promote the depolymerisation of xyloglucan (1993), Physiol. Plant., 88, 105-112.
[de Silva 1993] de Silva, J.; Jarman, C.D.; Arrowsmith, D.A.; Stronach, M.S.; Chengappa, S.; Sidebottom, C.; Reid, J.S.G. Molecular characterization of a xyloglucan-specific endo-(1-->4)-beta-D-glucanase (xyloglucan endo-transglycosylase) from nasturtium seeds (1993), Plant J., 3, 701-711.
[Fry 1997] Fry, S.C. Novel "dot-blot" assays for glycosyltransferases and glycosylhydrolases: Optimization for xyloglucan endotransglycosylase (XET) activity (1997), Plant J., 11, 1141-1150.
[Catala 1997] Catala, C.; Rose, J.K.C.; Bennett, A.B. Auxin regulation and spatial localization of an endo-1,4-beta-D-glucanase and a xyloglucan endotransglycosylase in expanding tomato hypocotyls (1997), Plant J., 12, 417-426.
[Fanutti 1993] Fanutti, C.; Gidley, M.J.; Reid, J.S.G. Action of a pure xyloglucan endo-transglycosylase (formerly called xyloglucan-specific endo-(1-->4)-beta-D-glucanase) from the cotyledons of germinated nasturtium seeds (1993), Plant J., 3, 691-700.
[Schröder 1998] Schröder, R.; Atkinson, R.G.; Langenkämper, G.; Redgwell, R.J. Biochemical and molecular characterisation of xyloglucan endotransglycosylase from ripe kiwifruit (1998), Planta, 204, 242-251.
[Purugganan 1997] Purugganan, M.M.; Braam, J.; Fry, S.C. The Arabidopsis TCH4 xyloglucan endotransglycosylase. Substrate specificity, pH optimum, and cold tolerance (1997), Plant Physiol., 115, 181-190.
[Antosiesicz 1997] Antosiesicz, D.M.; Purugganan, M.M.; Polisensky, D.H.; Braam, J. Cellular localization of Arabidopsis xyloglucan endotransglycosylase-related proteins during development and after wind stimulation (1997), Plant Physiol., 115, 1319-1328.
[Rose 1996] Rose, J.K.C.; Brummell, D.A.; Bennett, A.B. Two divergent xyloglucan endotransglycosylases exhibit mutually exclusive patterns of expression in nasturtium (1996), Plant Physiol., 110, 493-499.
[Potter 1993] Potter, I.; Fry, S.C. Xyloglucan endotransglycosylase activity in pea internodes. Effects of applied gibberellic acid (1993), Plant Physiol., 103, 235-241.
[Arrowsmith 1995] Arrowsmith, D.A.; de Silva, J. Characterisation of two tomato fruit-expressed cDNAs encoding xyloglucan endo-transglycosylase (1995), Plant Mol. Biol., 28, 391-403.
[Sulova 1995] Sulova, Z.; Lednicka, M.; Farkas, V. A colorimetric assay for xyloglucan-endotransglycosylase from germinating seeds (1995), Anal. Biochem., 229, 80-85.
[Fanutti 1996] Fanutti, C.; Gidley, M.J.; Reid, J.S.G Substrate subsite recognition of the xyloglucan endo-transglycosylase or xyloglucan-specific endo-(1-->4)-beta-D-glucanase from the cotyledons of germinated nasturtium (Tropaeolum majus L.) seeds (1996), Planta, 200, 221-228.
[Takeda 1996] Takeda, T.; Mitsuishi, Y.; Sakai, F.; Hayashi, T. Xyloglucan endotransglycosylation in suspension-cultured poplar cells (1996), Biosci. Biotechnol. Biochem., 60, 1950-1955.
[Johansson 2003] Johansson, P.; Denman, S.; Brumer, H.; Kallas, A.M.; Henriksson, H.; Bergfors, T.; Teeri, T.T.; Jones, T.A. Crystallization and preliminary x-ray analysis of a xyloglucan endotransglycosylase from Populus tremula * tremuloides (2003), Acta Crystallogr. Sect. D, 59, 535-537.
[Steele 2000] Steele, N.M.; Fry, S.C. Differences in catalytic properties between native isoenzymes of xyloglucan endotransglycosylase (XET) (2000), Phytochemistry, 54, 667-680.
[Yokoyama 2001] Yokoyama, R.; Nishitani, K. Endoxyloglucan transferase is localized both in the cell plate and in the secretory pathway destined for the apoplast in tobacco cells (2001), Plant Cell Physiol., 42, 292-300.
[Baran 2000] Baran, R.; Sulova, Z.; Stratilova, E.; Farkas, V. Ping-pong character of nasturtium-seed xyloglucan endotransglycosylase (XET) reaction (2000), Gen. Physiol. Biophys., 19, 427-440.
[Sulova 2003a] Sulova, Z.; Baran, R.; Farkas, V. Xyloglucan endotransglycosylase (XET) isoenzymes with different modes of action on xyloglucan (2003), 12th European Carbohydrate Symposium, Grenoble, France, July 6-11.
[Sulova 2001] Sulova, Z.; Baran, R.; Farkas, V. Release of complexed xyloglucan endotransglycosylase (XET) from plant cell walls by a transglycosylation reaction with xyloglucan-derived oligosaccharides (2001), Plant Physiol. Biochem., 39, 927-932.
[Steele 1999] Steele, N.M.; Fry, S.C. Purification of xyloglucan endotransglycosylases (XETs): A generally applicable and simple method based on reversible formation of an enzyme-substrate complex (1999), Biochem. J., 340, 207-211.
[Steele 2001] Steele, N.M.; Sulova, Z.; Campbell, P.; Braam, J.; Farkas, V.; Fry, S.C. Ten isoenzymes of xyloglucan endotransglycosylase from plant cell walls select and cleave the donor substrate stochastically (2001), Biochem. J., 355, 671-679.
[Herbers 2001] Herbers, K.; Lorences, E.P.; Barrachina, C.; Sonnewald, U. Functional characterisation of Nicotiana tabacum xyloglucan endotransglycosylase (NtXET-1): Generation of transgenic tobacco plants and changes in cell wall xyloglucan (2001), Planta, 212, 279-287.
[Campbell 1999] Campbell, P.; Braam, J. In vitro activities of four xyloglucan endotransglycosylases from Arabidopsis (1999), Plant J., 18, 371-382.
[Bourquin 2002] Bourquin, V.; Nishikubo, N.; Abe, H.; Brumer, H.; Denman, S.; Eklund, M.; Christiernin, M.; Teeri, T.T.; Sundberg, B.; Mellerowicz, E.J. Xyloglucan endotransglycosylases have a function during the formation of secondary cell walls of vascular tissues (2002), Plant Cell, 14, 3073-3088.
[Rose 2002] Rose, J.K.C.; Braam, J.; Fry, S.C.; Nishitani, K. The XTH family of enzymes involved in xyloglucan endotransglucosylation and endohydrolysis: Current perspectives and a new unifying nomenclature (2002), Plant Cell Physiol., 43, 1421-1435.
[Vissenberg 2003] Vissenberg, K.; Van Sandt, V.; Fry, S.C.; Verbelen, J.P. Xyloglucan endotransglucosylase action is high in the root elongation zone and in the trichoblasts of all vascular plants from Selaginella to Zea mays (2003), J. Exp. Bot., 54, 335-344.
[Saladie 2006] Saladie, M.; Rose, J.K.; Cosgrove, D.J.; Catala, C. Characterization of a new xyloglucan endotransglucosylase/hydrolase (XTH) from ripening tomato fruit and implications for the diverse modes of enzymic action (2006), Plant J., 47, 282-295.
[Ookawara 2005] Ookawara, R.; Satoh, S.; Yoshioka, T.; Ishizawa, K. Expression of alpha-expansin and xyloglucan endotransglucosylase/hydrolase genes associated with shoot elongation enhanced by anoxia, ethylene and carbon dioxide in arrowhead (Sagittaria pygmaea Miq.) tubers (2005), Ann. Bot., 96, 693-702.
[Bollok 2005] Bollok, M.; Henriksson, H.; Kallas, A.; Jahic, M.; Teeri, T.T.; Enfors, S.O. Production of poplar xyloglucan endotransglycosylase using the methylotrophic yeast Pichia pastoris (2005), Appl. Biochem. Biotechnol., 126, 61-77.
[Saura-Valls 2006] Saura-Valls, M.; Faure, R.; Ragas, S.; Piens, K.; Brumer, H.; Teeri, T.T.; Cottaz, S.; Driguez, H.; Planas, A. Kinetic analysis using low-molecular mass xyloglucan oligosaccharides defines the catalytic mechanism of a Populus xyloglucan endotransglycosylase (2006), Biochem. J., 395, 99-106.
[Gustavsson 2005] Gustavsson, M.T.; Persson, P.V.; Iversen, T.; Martinelle, M.; Hult, K.; Teeri, T.T.; Brumer, H. Modification of cellulose fiber surfaces by use of a lipase and a xyloglucan endotransglycosylase (2005), Biomacromolecules, 6, 196-203.
[Mohand 2006] Mohand, F.A.; Farkas, V. Screening for hetero-transglycosylating activities in extracts from nasturtium (Tropaeolum majus) (2006), Carbohydr. Res., 341, 577-581.
[Hrmova 2007] Hrmova, M.; Farkas, V.; Lahnstein, J.; Fincher, G.B. A Barley xyloglucan xyloglucosyl transferase covalently links xyloglucan, cellulosic substrates, and (1,3;1,4)-beta-D-glucans (2007), J. Biol. Chem., 282, 12951-12962.
[Toikkanen 2007] Toikkanen, J.H.; Niku-Paavola, M.L.; Bailey, M.; Immanen, J.; Rintala, E.; Elomaa, P.; Helariutta, Y.; Teeri, T.H.; Fagerstroem, R. Expression of xyloglucan endotransglycosylases of Gerbera hybrida and Betula pendula in Pichia pastoris (2007), J. Biotechnol., 130, 161-170.
[Cui 2005] Cui, D.; Neill, S.J.; Tang, Z.; Cai, W. Gibberellin-regulated XET is differentially induced by auxin in rice leaf sheath bases during gravitropic bending (2005), J. Exp. Bot., 56, 1327-1334.
[Jimenez 2006] Jimenez, T.; Martin, I.; Labrador, E.; Dopico, B. The immunolocation of a xyloglucan endotransglucosylase/hydrolase specific to elongating tissues in Cicer arietinum suggests a role in the elongation of vascular cells (2006), J. Exp. Bot., 57, 3979-3988.
[Baumann 2007] Baumann, M.J.; Ekloef, J.M.; Michel, G.; Kallas, A.M.; Teeri, T.T.; Czjzek, M.; Brumer, H. Structural evidence for the evolution of xyloglucanase activity from xyloglucan endo-transglycosylases: Biological implications for cell wall metabolism (2007), Plant Cell, 19, 1947-1963.
[Divol 2007] Divol, F.; Vilaine, F.; Thibivilliers, S.; Kusiak, C.; Sauge, M.H.; Dinant, S. Involvement of the xyloglucan endotransglycosylase/hydrolases encoded by celery XTH1 and Arabidopsis XTH33 in the phloem response to aphids (2007), Plant Cell Environ., 30, 187-201.
[Vissenberg 2005] Vissenberg, K.; Oyama, M.; Osato, Y.; Yokoyama, R.; Verbelen, J.P.; Nishitani, K. Differential expression of AtXTH17, AtXTH18, AtXTH19 and AtXTH20 genes in Arabidopsis roots. Physiological roles in specification in cell wall construction (2005), Plant Cell Physiol., 46, 192-200.
[Nishikubo 2007] Nishikubo, N.; Awano, T.; Banasiak, A.; Bourquin, V.; Ibatullin, F.; Funada, R.; Brumer, H.; Teeri, T.T.; Hayashi, T.; Sundberg, B.; Mellerowicz, E.J. Xyloglucan endo-transglycosylase (XET) functions in gelatinous layers of tension wood fibers in poplar - A glimpse into the mechanism of the balancing act of trees (2007), Plant Cell Physiol., 48, 843-855.
[Saura-Valls 2008] Saura-Valls, M.; Faure, R.; Brumer, H.; Teeri, T.T.; Cottaz, S.; Driguez, H.; Planas, A. Active-site mapping of a Populus xyloglucan endo-transglycosylase with a library of xylogluco-oligosaccharides (2008), J. Biol. Chem., 283, 21853-21863.
[Piens 2008] Piens, K.; Faure, R.; Sundqvist, G.; Baumann, M.J.; Saura-Valls, M.; Teeri, T.T.; Cottaz, S.; Planas, A.; Driguez, H.; Brumer, H. Mechanism-based labeling defines the free energy change for formation of the covalent glycosyl-enzyme intermediate in a xyloglucan endo-transglycosylase (2008), J. Biol. Chem., 283, 21864-21872.
[Michailidis 2009] Michailidis, G.; Argiriou, A.; Darzentas, N.; Tsaftaris, A. Analysis of xyloglucan endotransglycosylase/hydrolase (XTH) genes from allotetraploid (Gossypium hirsutum) cotton and its diploid progenitors expressed during fiber elongation (2009), J. Plant Physiol., 166, 403-416.
[Miedes 2009] Miedes, E.; Lorences, E.P. Xyloglucan endotransglucosylase/hydrolases (XTHs) during tomato fruit growth and ripening (2009), J. Plant Physiol., 166, 489-498.
[Mark 2008] Mark, P.; Baumann, M.J.; Ekloef, J.M.; Gullfot, F.; Michel, G.; Kallas, A.M.; Teeri, T.T.; Brumer, H.; Czjzek, M. Analysis of nasturtium TmNXG1 complexes by crystallography and molecular dynamics provides detailed insight into substrate recognition by family GH16 xyloglucan endo-transglycosylases and endo-hydrolases (2008), Proteins, 75, 820-836.
[Schroeder 2009] Schroeder, R.; Atkinson, R.G.; Redgwell, R.J. Re-interpreting the role of endo-beta-mannanases as mannan endotransglycosylase/hydrolases in the plant cell wall (2009), Ann. Bot., 104, 197-204.
[Vaaje-Kolstad 2010a] Vaaje-Kolstad, G.; Farkas, V.; Fincher, G.B.; Hrmova, M. Barley xyloglucan xyloglucosyl transferases bind xyloglucan-derived oligosaccharides in their acceptor-binding regions in multiple conformational states (2010), Arch. Biochem. Biophys., 496, 61-68.
[Hrmova 2009] Hrmova, M.; Farkas, V.; Harvey, A.J.; Lahnstein, J.; Wischmann, B.; Kaewthai, N.; Ezcurra, I.; Teeri, T.T.; Fincher, G.B. Substrate specificity and catalytic mechanism of a xyloglucan xyloglucosyl transferase HvXET6 from barley (Hordeum vulgare L.) (2009), FEBS J., 276, 437-456.
[Maris 2009] Maris, A.; Suslov, D.; Fry, S.C.; Verbelen, J.P.; Vissenberg, K. Enzymic characterization of two recombinant xyloglucan endotransglucosylase/hydrolase (XTH) proteins of Arabidopsis and their effect on root growth and cell wall extension (2009), J. Exp. Bot., 60, 3959-3972.
[Stratilova 2010] Stratilova, E.; Ait-Mohand, F.; Rehulka, P.; Garajova, S.; Flodrova, D.; Rehulkova, H.; Farkas, V. Xyloglucan endotransglycosylases (XETs) from germinating nasturtium (Tropaeolum majus) seeds: Isolation and characterization of the major form (2010), Plant Physiol. Biochem., 48, 207-215.